Compound: alpha-Cotonefuran
KEGG compound C08739

[Properties]
- Formula: C15H14O6
- Exact mass: 290.0790
- Mol weight: 290.27

[Cross-references]
- CAS: 93973-22-9
- PubChem: 10932
- KNApSAcK: C00002393
- NIKKAJI: J638.850G
